Carbohydrate degradation in Candida albicans (Yeast)

Class: Carbohydrate degradation

Member: Cytosolic neutral trehalase, gene NTC1, UniProt P52494, EC 3.2.1.28
  alpha,alpha-trehalose + H2O = alpha-D-glucose + beta-D-glucose [RHEA:32675] PMID:9421900
  Cofactors: Ca(2+)
  Regulation: Inhibited by validamycin A.
  Location: Cytoplasm
  Function: Hydrolyzes intracellular trehalose to glucose.
  Evidence for the pathway: curator inference
